Reaction: 1-Acyl-sn-glycero-3-phosphoethanolamine + (9Z)-hexadecenoyl-CoA = 1-Acyl-2-palmitoleoyl-sn-glycero-3-phosphoethanolamine + CoA
Not balanced or not checked.
Compounds:
- 1-Acyl-sn-glycero-3-phosphoethanolamine (MNXM1107783; sabiorkM:7316), C6H13NO7P*, charge 0, SMILES [*]C(=O)OCC(O)COP(=O)(O)OCCN
- (9Z)-hexadecenoyl-CoA (MNXM1364251; chebi:61540), C37H60N7O17P3S, charge -4, SMILES CCCCCC/C=C\CCCCCCCC(=O)SCCNC(=O)CCNC(=O)[C@H](O)C(C)(C)COP(=O)([O-])OP(=O)([O-])OC[C@H]1O[C@@H](N2C=NC3=C2N=CN=C3N)[C@H](O)[C@@H]1OP(=O)([O-])[O-]
- 1-Acyl-2-palmitoleoyl-sn-glycero-3-phosphoethanolamine (MNXM165461; sabiorkM:27535)
- CoA (MNXM727276; chebi:57287), C21H32N7O16P3S, charge -4, SMILES CC(C)(COP(=O)([O-])OP(=O)([O-])OC[C@H]1O[C@@H](N2C=NC3=C2N=CN=C3N)[C@H](O)[C@@H]1OP(=O)([O-])[O-])[C@@H](O)C(=O)NCCC(=O)NCCS

The same reaction in each source database:
- SABIO-RK: 1-Acyl-sn-glycero-3-phosphoethanolamine + Palmitoleoyl-CoA = Coenzyme A + 1-Acyl-2-palmitoleoyl-sn-glycero-3-phosphoethanolamine

Names: 1-acylglycerophosphocholine O-acyltransferase
EC numbers: 2.3.1.23 (1-acylglycerophosphocholine O-acyltransferase)
Source identifiers: SABIO-RK 12296
MetaNetX MNXR131204
